triaminopyrimidine triphosphate (cpd15902) in ModelSEED biochemistry

formula C9H14N5O14P3, charge -4, mass 509.0

BiGG ptp

Formed in:
- 2 H2O + GTP <=> Formate + H+ + triaminopyrimidine triphosphate (rxn10539)
Consumed in:
- H2O + triaminopyrimidine triphosphate <=> PPi + H+ + 2,5-Diamino-6-(5'-phosphoribosylamino)-4-pyrimidineone (rxn10606)
- triaminopyrimidine triphosphate <=> H2O + PPi + 7,8-dihydronepterin 2' :3'-cyclicphosphate (rxn10607)